Pathway figure: Contribution of proximal signaling complexes downstream of FcɛRI to Ca2+ flux and ERK activation
Paper: Independent and Cooperative Roles of Adaptor Molecules in Proximal Signaling during FcɛRI-Mediated Mast Cell Activation . Taku Kambayashi, et al. Mol Cell Biol. 2010 Sep;30(17):4188-4196. PMC2937553, F6
Text mining of the figure suggests these Homo sapiens genes: SOS1, GRB2, MAPK1, PLCG2, PLCG1, MAPK3, LCP2, SOS2, GRAP2

Caption: Contribution of proximal signaling complexes downstream of FcɛRI to Ca2+ flux and ERK activation. Upon mast cell activation through FcɛRI, both LAT1 and LAT2 recruit SLP-76 to the plasma membrane and allow for SLP-76 phosphorylation. This occurs through the GADS-binding domain of SLP-76, implicating the involvement of GADS in this process. Three distinct molecular complexes involving PLCγ contribute to its activation: LAT1/SLP-76, LAT2/SLP-76, and LAT1 alone. Because LAT1, but not LAT2, cooperatively binds to PLCγ with SLP-76, LAT1/SLP-76 contributes most to increasing intracellular Ca2+ levels. LAT1 and SLP-76 both cooperatively and independently lead to ERK phosphorylation. Thus, deletion of both LAT1 and SLP-76 is required for disruption of the ERK signaling pathway. SLP-76-independent LAT1-dependent ERK activation may involve localization of Grb2/SOS by LAT1. The upstream molecule(s) involved in LAT1/2-independent SLP-76 activation leading to ERK phosphorylation is unknown at this time.
